Curated chemical-gene interactions, Comparative Toxicogenomics Database (part 3 of 4)
Organism: Homo sapiens

- [the compound binds to Copper] which results in decreased expression of PPP1R15A mRNA (PMID 24690739)
- [the compound binds to Copper] which results in decreased expression of PPP1R3C mRNA (PMID 24690739)
- [the compound binds to Copper] which results in decreased expression of PPP2R2B mRNA (PMID 24690739)
- [the compound binds to Copper] which results in decreased expression of PROK2 mRNA (PMID 24690739)
- [the compound binds to Copper] which results in decreased expression of PRSS8 mRNA (PMID 24690739)
- [the compound binds to Copper] which results in increased expression of PSAT1 mRNA (PMID 24690739)
- [the compound binds to Copper] which results in increased expression of PSG11 mRNA (PMID 24690739)
- [the compound binds to Copper] which results in increased expression of PSG5 mRNA (PMID 24690739)
- [the compound binds to Copper] which results in increased expression of PSG9 mRNA (PMID 24690739)
- [the compound binds to Copper] which results in decreased expression of PSMC4 mRNA (PMID 24690739)
- [the compound binds to Copper] which results in decreased expression of PSPN mRNA (PMID 24690739)
- [Copper co-treated with the compound] results in decreased expression of PTEN protein (PMID 20424113)
- [the compound binds to Copper] which results in decreased expression of PTGES3 mRNA (PMID 24690739)
- [the compound binds to Copper] which results in decreased expression of PTMA mRNA (PMID 24690739)
- [the compound binds to Copper] which results in increased expression of PTX3 mRNA (PMID 24690739)
- [the compound binds to Copper] which results in decreased expression of RAB40A mRNA (PMID 24690739)
- [the compound binds to Copper] which results in decreased expression of RAB5C mRNA (PMID 24690739)
- [the compound binds to Copper] which results in decreased expression of RAC1 mRNA (PMID 24690739)
- [the compound binds to Copper] which results in decreased expression of RAI2 mRNA (PMID 24690739)
- [the compound binds to Copper] which results in decreased expression of RAMAC mRNA (PMID 24690739)
- [the compound binds to Copper] which results in increased expression of RASA1 mRNA (PMID 24690739)
- [the compound binds to Copper] which results in decreased expression of RASD1 mRNA (PMID 24690739)
- [the compound binds to Copper] which results in decreased expression of RASL11B mRNA (PMID 24690739)
- [the compound binds to Copper] which results in decreased expression of RBIS mRNA (PMID 24690739)
- [the compound binds to Copper] which results in decreased expression of RBM18 mRNA (PMID 24690739)
- [the compound binds to Copper] which results in decreased expression of RBM48 mRNA (PMID 24690739)
- [the compound binds to Copper] which results in decreased expression of REP15 mRNA (PMID 24690739)
- [the compound binds to Copper] which results in increased expression of RFTN1 mRNA (PMID 24690739)
- [the compound binds to Copper] which results in decreased expression of RFTN2 mRNA (PMID 24690739)
- [the compound binds to Copper] which results in decreased expression of RGCC mRNA (PMID 24690739)
- [the compound binds to Copper] which results in increased expression of RGS11 mRNA (PMID 24690739)
- [the compound binds to Copper] which results in decreased expression of RGS16 mRNA (PMID 24690739)
- [the compound binds to Copper] which results in decreased expression of RGS2 mRNA (PMID 24690739)
- [the compound binds to Copper] which results in increased expression of RHBDF1 mRNA (PMID 24690739)
- [the compound binds to Copper] which results in increased expression of RHBDF2 mRNA (PMID 24690739)
- [the compound binds to Copper] which results in decreased expression of RHOB mRNA (PMID 24690739)
- [the compound binds to Copper] which results in increased expression of RNF207 mRNA (PMID 24690739)
- [the compound binds to Copper] which results in decreased expression of RPL23 mRNA (PMID 24690739)
- [the compound binds to Copper] which results in decreased expression of RPL29 mRNA (PMID 24690739)
- [the compound binds to Copper] which results in decreased expression of RPL38 mRNA (PMID 24690739)
- [the compound binds to Copper] which results in decreased expression of RPLP2P3 mRNA (PMID 24690739)
- [the compound binds to Copper] which results in decreased expression of RPS15 mRNA (PMID 24690739)
- [the compound binds to Copper] which results in decreased expression of RPS26P35 mRNA (PMID 24690739)
- [the compound binds to Copper] which results in decreased expression of RPS27P29 mRNA (PMID 24690739)
- [the compound binds to Copper] which results in decreased expression of RPS7 mRNA (PMID 24690739)
- [the compound binds to Copper] which results in decreased expression of RRAD mRNA (PMID 24690739)
- [the compound binds to Copper] which results in decreased expression of RRAGD mRNA (PMID 24690739)
- [the compound binds to Copper] which results in increased expression of RRAS mRNA (PMID 24690739)
- [the compound binds to Copper] which results in increased expression of RSAD2 mRNA (PMID 24690739)
- [the compound binds to Copper] which results in decreased expression of RYBP mRNA (PMID 24690739)
- [the compound binds to Copper] which results in decreased expression of S100P mRNA (PMID 24690739)
- [the compound binds to Copper] which results in decreased expression of SAP18 mRNA (PMID 24690739)
- [the compound binds to Copper] which results in decreased expression of SAR1B mRNA (PMID 24690739)
- [the compound binds to Copper] which results in decreased expression of SAT1 mRNA (PMID 24690739)
- [the compound binds to Copper] which results in decreased expression of SBDS mRNA (PMID 24690739)
- [the compound binds to Copper] which results in increased expression of SCARF2 mRNA (PMID 24690739)
- [the compound binds to Copper] which results in decreased expression of SCNM1 mRNA (PMID 24690739)
- [the compound binds to Copper] which results in decreased expression of SEC61B mRNA (PMID 24690739)
- [the compound binds to Copper] which results in increased expression of SEL1L3 mRNA (PMID 24690739)
- [the compound binds to Copper] which results in decreased expression of SEM1 mRNA (PMID 24690739)
- [the compound binds to Copper] which results in decreased expression of SERTAD1 mRNA (PMID 24690739)
- [the compound binds to Copper] which results in decreased expression of SF3B4 mRNA (PMID 24690739)
- [the compound binds to Copper] which results in decreased expression of SGTA mRNA (PMID 24690739)
- [the compound binds to Copper] which results in increased expression of SH3PXD2A mRNA (PMID 24690739)
- [the compound binds to Copper] which results in decreased expression of SIK1 mRNA (PMID 24690739)
- [the compound binds to Copper] which results in decreased expression of SIRT1 mRNA (PMID 24690739)
- [the compound binds to Copper] which results in decreased expression of SIRT6 mRNA (PMID 24690739)
- [the compound binds to Copper] which results in decreased expression of SKI mRNA (PMID 24690739)
- [the compound binds to Copper] which results in decreased expression of SKIL mRNA (PMID 24690739)
- [the compound binds to Copper] which results in decreased expression of SLC16A10 mRNA (PMID 24690739)
- [the compound binds to Copper] which results in increased expression of SLC25A37 mRNA (PMID 24690739)
- [the compound binds to Copper] which results in decreased expression of SLC30A1 mRNA (PMID 24690739)
- [the compound binds to Copper] which results in increased expression of SLC33A2 mRNA (PMID 24690739)
- [the compound binds to Copper] which results in increased expression of SLC44A1 mRNA (PMID 24690739)
- [the compound binds to Copper] which results in increased expression of SLC44A2 mRNA (PMID 24690739)
- [the compound binds to Copper] which results in increased expression of SLC6A9 mRNA (PMID 24690739)
- [the compound binds to Copper] which results in increased expression of SLC7A1 mRNA (PMID 24690739)
- [the compound binds to Copper] which results in decreased expression of SLC7A6OS mRNA (PMID 24690739)
- [the compound binds to Copper] which results in decreased expression of SLFN11 mRNA (PMID 24690739)
- [the compound binds to Copper] which results in decreased expression of SLU7 mRNA (PMID 24690739)
- [the compound binds to Copper] which results in increased expression of SMAD3 mRNA (PMID 24690739)
- [the compound binds to Copper] which results in decreased expression of SMOX mRNA (PMID 24690739)
- [the compound binds to Copper] which results in decreased expression of SNAI1 mRNA (PMID 24690739)
- [the compound binds to Copper] which results in decreased expression of SNAR-A1 mRNA (PMID 24690739)
- [the compound binds to Copper] which results in decreased expression of SNIP1 mRNA (PMID 24690739)
- [the compound binds to Copper] which results in increased expression of SNORA70 mRNA (PMID 24690739)
- [the compound binds to Copper] which results in decreased expression of SNRPB2 mRNA (PMID 24690739)
- [the compound co-treated with Zinc Sulfate] results in increased expression of SOD2 mRNA (PMID 32712770)
- [the compound binds to Copper] which results in decreased expression of SOX8 mRNA (PMID 24690739)
- [the compound binds to Copper] which results in decreased expression of SPACDR mRNA (PMID 24690739)
- [the compound binds to Copper] which results in decreased expression of SPANXN1 mRNA (PMID 24690739)
- [the compound binds to Copper] which results in decreased expression of SPANXN5 mRNA (PMID 24690739)
- [the compound binds to Copper] which results in increased expression of SPATA20 mRNA (PMID 24690739)
- [the compound binds to Copper] which results in increased expression of SPG7 mRNA (PMID 24690739)
- [the compound binds to Copper] which results in increased expression of SPIRE1 mRNA (PMID 24690739)
- [the compound binds to Copper] which results in increased expression of SPTBN1 mRNA (PMID 24690739)
- [the compound binds to Copper] which results in decreased expression of SPTY2D1 mRNA (PMID 24690739)
- [the compound binds to Copper] which results in increased expression of SREBF1 mRNA (PMID 24690739)
- [the compound binds to Copper] which results in increased expression of SSX3 mRNA (PMID 24690739)
- the compound inhibits the reaction [Dimethylnitrosamine results in increased phosphorylation of STAT3 protein] (PMID 39395750)
- [the compound binds to Copper] which results in increased expression of STC2 mRNA (PMID 24690739)
- [the compound binds to Copper] which results in decreased expression of STEEP1 mRNA (PMID 24690739)
- [the compound binds to Copper] which results in decreased expression of STX3 mRNA (PMID 24690739)
- [the compound binds to Copper] which results in increased expression of SULF1 mRNA (PMID 24690739)
- [the compound binds to Copper] which results in increased expression of SULF1 protein (PMID 24690739)
- [the compound binds to Copper] which results in decreased expression of SUMO2 mRNA (PMID 24690739)
- [the compound binds to Copper] which results in increased expression of SUN1 mRNA (PMID 24690739)
- [the compound binds to Copper] which results in increased expression of SUN2 mRNA (PMID 24690739)
- [the compound binds to Copper] which results in decreased expression of SUPT4H1 mRNA (PMID 24690739)
- [the compound binds to Copper] which results in decreased expression of SYNJ1 mRNA (PMID 24690739)
- [the compound binds to Copper] which results in decreased expression of SZRD1 mRNA (PMID 24690739)
- [the compound binds to Copper] which results in decreased expression of TAF13 mRNA (PMID 24690739)
- [the compound binds to Copper] which results in decreased expression of TAF7 mRNA (PMID 24690739)
- [the compound binds to Copper] which results in decreased expression of TAMALIN mRNA (PMID 24690739)
- [the compound binds to Copper] which results in increased expression of TANC1 mRNA (PMID 24690739)
- [the compound binds to Copper] which results in decreased expression of TAP2 mRNA (PMID 24690739)
- [the compound binds to Copper] which results in increased expression of TAPBP mRNA (PMID 24690739)
- [the compound binds to Copper] which results in increased expression of TCEA2 mRNA (PMID 24690739)
- [the compound binds to Copper] which results in decreased expression of TCP1 mRNA (PMID 24690739)
- [the compound binds to Copper] which results in decreased expression of TENT5B mRNA (PMID 24690739)
- [the compound binds to Copper] which results in decreased expression of TENT5C mRNA (PMID 24690739)
- [the compound binds to Copper] which results in decreased expression of TFIP11 mRNA (PMID 24690739)
- [the compound binds to Copper] which results in decreased expression of THAP1 mRNA (PMID 24690739)
- [the compound binds to Copper] which results in increased expression of THEM6 mRNA (PMID 24690739)
- the compound binds to and results in increased activity of THRA protein (PMID 33049310)
- [the compound binds to Copper] which results in decreased expression of TICAM2 mRNA (PMID 24690739)
- [the compound binds to Copper] which results in decreased expression of TMEM167A mRNA (PMID 24690739)
- [the compound binds to Copper] which results in increased expression of TMEM175 mRNA (PMID 24690739)
- [the compound binds to Copper] which results in decreased expression of TMEM208 mRNA (PMID 24690739)
- [the compound binds to Copper] which results in increased expression of TMEM35B mRNA (PMID 24690739)
- [the compound binds to Copper] which results in increased expression of TMEM42 mRNA (PMID 24690739)
- [the compound binds to Copper] which results in increased expression of TMEM43 mRNA (PMID 24690739)
- [the compound binds to Copper] which results in increased expression of TMEM44 mRNA (PMID 24690739)
- the compound affects the reaction [Dimethylnitrosamine results in increased expression of TNF mRNA] (PMID 39395750)
- [the compound co-treated with Zinc Sulfate] inhibits the reaction [Lipopolysaccharides results in increased secretion of TNF protein] (PMID 32712770)
- the compound inhibits the reaction [[Lipopolysaccharides co-treated with Adenosine Triphosphate] results in increased secretion of TNF protein] (PMID 33851234)
- the compound promotes the reaction [Lipopolysaccharides results in increased secretion of TNF protein] (PMID 32712770)
- [the compound binds to Copper] which results in increased expression of TNFRSF6B mRNA (PMID 24690739)
- [the compound binds to Copper] which results in increased expression of TNIP1 protein (PMID 24690739)
- [the compound binds to Copper] which results in increased expression of TNIP2 protein (PMID 24690739)
- [the compound binds to Copper] which results in increased expression of TNS3 mRNA (PMID 24690739)
- [the compound binds to Copper] which results in decreased expression of TPRKB mRNA (PMID 24690739)
- [the compound binds to Copper] which results in decreased expression of TPSAB1 mRNA (PMID 24690739)
- [the compound binds to Copper] which results in decreased expression of TRA2B mRNA (PMID 24690739)
- [the compound binds to Copper] which results in increased expression of TRABD mRNA (PMID 24690739)
- [the compound binds to Copper] which results in decreased expression of TSPYL2 mRNA (PMID 24690739)
- [the compound binds to Copper] which results in increased expression of TTC13 mRNA (PMID 24690739)
- [the compound binds to Copper] which results in decreased expression of TTF1 mRNA (PMID 24690739)
- [the compound binds to Copper] which results in decreased expression of TUBA4A mRNA (PMID 24690739)
- [the compound binds to Copper] which results in decreased expression of TUBB2A mRNA (PMID 24690739)
- [the compound binds to Copper] which results in decreased expression of TUBB2B mRNA (PMID 24690739)
- [the compound binds to Copper] which results in decreased expression of TUBB3 mRNA (PMID 24690739)
- [the compound binds to Copper] which results in decreased expression of TUBB7P mRNA (PMID 24690739)
- [the compound binds to Copper] which results in decreased expression of TXNL1 mRNA (PMID 24690739)
- [the compound binds to Copper] which results in decreased expression of UBFD1 mRNA (PMID 24690739)
- [the compound binds to Copper] which results in increased expression of ULK1 mRNA (PMID 24690739)
- [the compound binds to Copper] which results in decreased expression of UQCC4 mRNA (PMID 24690739)
- [the compound binds to Copper] which results in decreased expression of UQCRB mRNA (PMID 24690739)
- [the compound binds to Copper] which results in decreased expression of UQCRH mRNA (PMID 24690739)
- [the compound binds to Copper] which results in decreased expression of USP17L30 mRNA (PMID 24690739)
- [the compound binds to Copper] which results in decreased expression of USPL1 mRNA (PMID 24690739)
- [the compound binds to Copper] which results in decreased expression of UTP11 mRNA (PMID 24690739)
- [the compound binds to Copper] which results in decreased expression of UTP3 mRNA (PMID 24690739)
- [the compound binds to Copper] which results in increased expression of VCAN mRNA (PMID 24690739)
- [the compound binds to Copper] which results in increased expression of VCL mRNA (PMID 24690739)
- VDAC1 protein results in increased susceptibility to [Arsenic Trioxide co-treated with Ascorbic Acid co-treated with the compound] (PMID 24126434)
- [the compound binds to Copper] which results in increased expression of VEGFC mRNA (PMID 24690739)
- [the compound binds to Copper] which results in decreased expression of VGF mRNA (PMID 24690739)
- [the compound binds to Copper] which results in increased cleavage of VIM protein (PMID 24690739)
- [the compound binds to Copper] which results in decreased expression of VPS37B mRNA (PMID 24690739)
- [the compound binds to Copper] which results in decreased expression of WDR20 mRNA (PMID 24690739)
- toxoflavin inhibits the reaction [the compound results in increased splicing of XBP1 mRNA] (PMID 35840659)
- [the compound binds to Copper] which results in increased expression of XYLT2 mRNA (PMID 24690739)
- [the compound binds to Copper] which results in decreased expression of YJU2 mRNA (PMID 24690739)
- [the compound binds to Copper] which results in decreased expression of ZBTB43 mRNA (PMID 24690739)
- [the compound binds to Copper] which results in decreased expression of ZFAND2A mRNA (PMID 24690739)
- [the compound binds to Copper] which results in decreased expression of ZFP36 mRNA (PMID 24690739)
- [the compound binds to Copper] which results in increased expression of ZHX3 mRNA (PMID 24690739)
- [the compound binds to Copper] which results in decreased expression of ZKSCAN5 mRNA (PMID 24690739)
- [the compound binds to Copper] which results in decreased expression of ZMAT2 mRNA (PMID 24690739)
- [the compound binds to Copper] which results in decreased expression of ZMAT5 mRNA (PMID 24690739)
- [the compound binds to Copper] which results in decreased expression of ZNF143 mRNA (PMID 24690739)
- [the compound binds to Copper] which results in decreased expression of ZNF20 mRNA (PMID 24690739)
- [the compound binds to Copper] which results in increased expression of ZNF217 mRNA (PMID 24690739)
- [the compound binds to Copper] which results in decreased expression of ZNF34 mRNA (PMID 24690739)
- [the compound binds to Copper] which results in decreased expression of ZNF35 mRNA (PMID 24690739)
- [the compound binds to Copper] which results in decreased expression of ZNF408 mRNA (PMID 24690739)
- [the compound binds to Copper] which results in decreased expression of ZNF622 mRNA (PMID 24690739)
- [the compound binds to Copper] which results in decreased expression of ZNF77 mRNA (PMID 24690739)
- [the compound binds to Copper] which results in decreased expression of ZNF778 mRNA (PMID 24690739)
- [the compound binds to Copper] which results in decreased expression of ZSCAN26 mRNA (PMID 24690739)

Effects on cell and tissue processes:
- Acetylcysteine inhibits the reaction [the compound results in increased apoptotic process], in Melanocytes, Cell Line, Tumor (PMID 12467214)
- Buthionine Sulfoximine promotes the reaction [the compound results in increased apoptotic process], in Melanocytes, Cell Line, Tumor (PMID 12467214)
- [Copper co-treated with the compound co-treated with Gemcitabine] results in increased apoptotic process, in Brain, Cell Line, Tumor (PMID 23033007)
- [Copper co-treated with the compound] results in increased apoptotic process, in Brain, Cell Line, Tumor (PMID 23033007)
- [the compound co-treated with cupric chloride co-treated with Doxorubicin] results in increased apoptotic process, in HL-60 Cells (PMID 21911303)
- the compound results in increased apoptotic process, in Melanocytes, Cell Line, Tumor (PMID 12467214)
- the compound results in increased apoptotic process, in Ovary, Tumor Cells, Cultured (PMID 17026967)
- the compound results in increased apoptotic process, in Ovary, Cell Line, Tumor (PMID 17026967)
- the compound results in increased apoptotic process, in Breast, Tumor Cells, Cultured (PMID 17026967)
- the compound results in increased apoptotic process, in Breast, Cell Line, Tumor (PMID 17026967)
- the compound results in increased apoptotic process, in Lung, Tumor Cells, Cultured (PMID 17026967)
- the compound results in increased apoptotic process, in Lung, Cell Line, Tumor (PMID 17026967)
- the compound results in increased apoptotic process, in B-Lymphocytes, Tumor Cells, Cultured (PMID 17026967)
- the compound results in increased apoptotic process, in B-Lymphocytes, Cell Line, Tumor (PMID 17026967)
- the compound results in increased apoptotic process, in MCF-7 Cells (PMID 34182011)
- pyrazolanthrone inhibits the reaction [[the compound co-treated with cupric chloride co-treated with Doxorubicin] results in increased apoptotic process], in HL-60 Cells (PMID 21911303)
- sepantronium promotes the reaction [the compound results in increased apoptotic process], in MCF-7 Cells (PMID 34182011)
- [Zinc Sulfate co-treated with the compound] affects apoptotic process, in Macrophages (PMID 32712770)
- the compound affects ATP metabolic process, in Induced Pluripotent Stem Cells (PMID 32949729)
- the compound affects ATP metabolic process, in Neural Stem Cells (PMID 32949729)
- [the compound affects ATP metabolic process] which results in decreased abundance of Adenosine Triphosphate, in Induced Pluripotent Stem Cells (PMID 32949729)
- [the compound affects ATP metabolic process] which results in decreased abundance of Adenosine Triphosphate, in Neural Stem Cells (PMID 32949729)
- the compound results in increased autophagy, in MCF-7 Cells (PMID 34182011)
- the compound results in decreased canonical Wnt signaling pathway, in HEK293 Cells (PMID 31652400)
- [the compound co-treated with Copper co-treated with Gemcitabine] results in increased cell death, in Brain, Cell Line, Tumor (PMID 23033007)
- [the compound co-treated with Copper] promotes the reaction [Gemcitabine results in increased cell death], in Brain, Cell Line, Tumor (PMID 23033007)
- the compound inhibits the reaction [Acetaminophen promotes the reaction [Staurosporine results in increased cell death]], in Brain, Cell Line, Tumor (PMID 17245372)
- the compound promotes the reaction [Carmustine results in increased cell death], in Brain, Cell Line, Tumor (PMID 24193513)
- the compound promotes the reaction [Temozolomide results in increased cell death], in Brain, Cell Line, Tumor (PMID 24193513)
- the compound results in increased cell death, in Macrophages (PMID 32712770)
- Zinc Sulfate promotes the reaction [the compound results in increased cell death], in Macrophages (PMID 32712770)
- Acetylcysteine inhibits the reaction [[Copper co-treated with the compound] results in decreased cell population proliferation], in Brain, Cell Line, Tumor (PMID 23033007)
- [Cadmium Chloride co-treated with the compound] results in decreased cell population proliferation, in Breast, Cell Line (PMID 23499788)
- [Copper co-treated with the compound] results in decreased cell population proliferation, in Brain, Cell Line, Tumor (PMID 23033007)
- [the compound co-treated with Copper co-treated with Gemcitabine] results in decreased cell population proliferation, in Brain, Cell Line, Tumor (PMID 23033007)
- [the compound co-treated with Copper] promotes the reaction [Gemcitabine results in decreased cell population proliferation], in Brain, Cell Line, Tumor (PMID 23033007)
- [the compound co-treated with cupric chloride] promotes the reaction [Doxorubicin results in decreased cell population proliferation], in HL-60 Cells (PMID 21911303)
- the compound promotes the reaction [Carmustine results in decreased cell population proliferation], in Brain, Cell Line, Tumor (PMID 24193513)

Compound: Disulfiram (MeSH D004221)
